Biotin biosynthesis in Erwinia billingiae (strain Eb661)

Class: Cofactor biosynthesis

Member: Malonyl-[acyl-carrier protein] O-methyltransferase, gene bioC (EbC_13400), UniProt D8MPW4, EC 2.1.1.197
  malonyl-[ACP] + S-adenosyl-L-methionine = malonyl-[ACP] methyl ester + S-adenosyl-L-homocysteine [RHEA:17105]
  Evidence for the pathway: by sequence model
